Caption: Bio-inspired design strategies for photocatalytic nitrogen fixation materials based on nitrogenase mimics. (a) Construction of single-site heterojunctions via Ru-anchored Mo-based MOFs enables precise energy band engineering. The coupling of Ru doping and Mo5+ defect states leads to enhanced light absorption and spatial charge separation, significantly boosting N2 activation. Reproduced with permission [55]. Copyright © 2022 American Chemical Society. (b) A nanozyme system mimicking plant–rhizobia symbiosis, constructed via confined CeOx clusters anchored on Mn3O4 nanorods, achieves lattice interlacing and directional electron transfer (Mn2+→Ce4+), facilitating ROS scavenging and creating a protective redox microenvironment. Reproduced with permission [56]. Copyright © 2025 Wiley-VCH. (c) Schematic design of a nitrogenase-inspired photoelectrode based on Mo1/HsGDY@Cu2O, integrating defect-rich Mo sites with highly conjugated graphdiyne to form synergistic active centers for efficient solar-driven PEC-NRR. Reproduced with permission [57]. Copyright © 2025 American Chemical Society. (d) Rational assembly of UiO-66(Zr-Fe)/Fe-decorated MXene simulates the nitrogenase multi-site tandem pathway, with respective roles in photothermal conversion, electron transport, and N2 fixation. A high NH3 yield is achieved under solar irradiation in a gas–vapor–solid triphasic system. Reproduced with permission [58]. Copyright © 2024 Elsevier
Paper: Bio-Inspired Photocatalytic Nitrogen Fixation: From Nitrogenase Mimicry to Advanced Artificial Systems. Wenpin Xia, et al. Nanomaterials (Basel). 2025 Oct;15(19). PMC12526215, F4
Pathway figure: Bio-inspired design strategies for photocatalytic nitrogen fixation materials based on nitrogenase mimics
